Organism: Pseudomonas aeruginosa PAO1
General function: regulation of transcription, DNA-templated
Specific function: sequence-specific DNA binding transcription factor activity, DNA binding, protein binding

Gene Ontology
Function: sequence-specific DNA binding transcription factor activity; DNA binding; protein binding
Process: regulation of transcription, DNA-templated

Protein: probable transcriptional regulator (PA1759)